# SLAMF8
Organism: Homo sapiens
Protein name: SLAM family member 8

Receptors in cell-cell communication lists:
1. SLAMF8 (SLAM family member 8): listed by ConnectomeDB2025; inferred from the human pair; PMID 25799045